Type: peptide

Targets:
- PTH1 receptor [PTH1R] (antagonist; pIC50 6.6-7.2; human; PMID 11159842, 10854439)
- PTH2 receptor [PTH2R] (agonist, full agonist; pIC50 7.6-9.2; human; PMID 10854439, 11602681)
- PTH2 receptor [Pth2r] (agonist, full agonist; pIC50 7.0; rat; PMID 11602681)

Ligand: TIP39